superpathway of microbial D-galacturonate and D-glucuronate degradation (MetaCyc pathway)

38 reactions in ModelSEED biochemistry, ordered through shared intermediates.

1. D-Altronate => H2O + 2-keto-3-deoxygluconate
  D-altronate hydro-lyase (2-dehydro-3-deoxy-D-gluconate-forming), rxn01122; EC 4.2.1.7
2. ATP + 2-keto-3-deoxygluconate <=> ADP + H+ + 2-Keto-3-deoxy-6-phosphogluconate
  ATP:2-dehydro-3-deoxy-D-gluconate 6-phosphotransferase, rxn01123; EC 2.7.1.178, 2.7.1.45; dG'0 -3.6 +/- 1.5 kcal/mol (dGPredictor)
3. 2-Keto-3-deoxy-6-phosphogluconate <=> Pyruvate + Glyceraldehyde3-phosphate
  2-dehydro-3-deoxy-D-gluconate-6-phosphate D-glyceraldehyde-3-phosphate-lyase, rxn03884; EC 4.1.2.-, 4.1.2.14; dG'0 3.9 +/- 0.1 kcal/mol (openTECR)
4. 5-Dehydro-4-deoxy-D-glucarate <=> Pyruvate + Tartronate semialdehyde
  5-Dehydro-4-deoxy-D-glucarate tartronate-semialdehyde-lyase, rxn01990; EC 4.1.2.20; dG'0 5.7 +/- 0.6 kcal/mol (eQuilibrator)
5. NAD + Glycerate <=> NADH + H+ + Tartronate semialdehyde
  (R)-Glycerate:NAD+ oxidoreductase, rxn01280; EC 1.1.1.60; dG'0 7.2 +/- 1.2 kcal/mol (openTECR)
6. NADP + Glycerate <=> NADPH + H+ + Tartronate semialdehyde
  (R)-Glycerate:NADP+ oxidoreductase, rxn01281; EC 1.1.1.60; dG'0 6.4 +/- 1.5 kcal/mol (dGPredictor)
7. NAD + D-Altronate <=> NADH + H+ + D-Tagaturonate
  D-Altronate:NAD+ 3-oxidoreductase, rxn01857; EC 1.1.1.58; dG'0 5.8 +/- 0.4 kcal/mol (eQuilibrator)
8. D-Galacturonate <=> D-Tagaturonate
  D-Galacturonate aldose-ketose-isomerase, rxn01457; EC 5.3.1.12; dG'0 0.3 +/- 0.5 kcal/mol (eQuilibrator)
9. D-Glucarate <=> H2O + 5-Dehydro-4-deoxy-D-glucarate
  D-Glucarate hydro-lyase, rxn01989; EC 4.2.1.40
10. H+ + 5-Dehydro-4-deoxy-D-glucarate => H2O + CO2 + 2,5-Dioxopentanoate
  5-Dehydro-4-deoxy-D-glucarate hydro-lyase (decarboxylating), rxn01634; EC 4.2.1.41; dG'0 -12.3 +/- 1.3 kcal/mol (Group contribution)
11. H2O + NADP + 2,5-Dioxopentanoate => NADPH + 2-Oxoglutarate + 2 H+
  2,5-dioxopentanoate:NADP+ 5-oxidoreductase, rxn00196; EC 1.2.1.26, 1.2.1.3; dG'0 -9.2 +/- 0.6 kcal/mol (eQuilibrator)
12. D-Mannonate => H2O + 2-keto-3-deoxygluconate
  D-mannonate hydro-lyase, rxn03885; EC 4.2.1.8
13. NAD + 2-keto-3-deoxygluconate <=> NADH + H+ + 2,5-Diketo-3-deoxy-D-gluconate
  2-Dehydro-3-deoxy-D-gluconate:NAD+ 5-oxidoreductase, rxn01124; EC 1.1.1.125, 1.1.1.127
14. 5-keto-4-deoxyuronate <=> 2,5-Diketo-3-deoxy-D-gluconate
  unnamed reaction, rxn42006; EC 5.3.1.17; dG'0 -0.5 +/- 0.1 kcal/mol (eQuilibrator)
15. NADP + L-Galactonate <=> NADPH + H+ + D-Galacturonate
  R07676, rxn07491; EC 1.1.1.-, 1.1.1.365; dG'0 5.4 +/- 0.4 kcal/mol (eQuilibrator)
16. H2O + NAD + D-Galacturonate <=> NADH + 2 H+ + D-Mucic acid
  D-galacturonate:NAD+ 1-oxidoreductase, rxn01456; EC 1.1.1.203; dG'0 -7.5 +/- 0.5 kcal/mol (eQuilibrator)
17. D-Mucic acid => H2O + 5-Dehydro-4-deoxy-D-glucarate
  galactarate hydro-lyase (5-dehydro-4-deoxy-D-glucarate-forming), rxn03887; EC 4.2.1.42; dG'0 -8.6 +/- 0.3 kcal/mol (eQuilibrator)
18. ATP + Glycerate <=> ADP + H+ + 2-Phospho-D-glycerate
  ATP:(R)-glycerate 2-phosphotransferase, rxn08647; EC 2.7.1.-, 2.7.1.165, 2.7.1.31; dG'0 -1.6 +/- 0.2 kcal/mol (eQuilibrator)
19. 5-keto-4-deoxyuronate <=> 2,5-diketo-3-deoxygluconate
  4-deoxy-L-threo-5-hexulose uronate isomerase, rxn11039; EC 5.3.1.17
20. H2O + NAD + beta-D-Glucuronic acid <=> NADH + 2 H+ + Glucarate
  D-glucuronate:NAD+ 1-oxidoreductase, rxn16285; EC 1.1.1.-, 1.1.1.203; dG'0 -6.9 +/- 0.5 kcal/mol (eQuilibrator)
21. H2O + Beta-D-Glucuronides <=> Alcohols + GLUCURONATE
  beta-D-glucuronoside glucuronosohydrolase, rxn19229; EC 3.2.1.31
22. GLUCURONATE <=> FRUCTURONATE
  D-glucuronate isomerase, rxn19820; EC 5.3.1.12; dG'0 -0.5 +/- 0.1 kcal/mol (eQuilibrator)
23. NAD + D-Mannonate <=> NADH + H+ + FRUCTURONATE
  D-mannonate:NAD oxidoreductase, rxn20178; EC 1.1.1.57; dG'0 6.4 +/- 0.3 kcal/mol (eQuilibrator)
24. Glucuronate <=> FRUCTURONATE
  unnamed reaction, rxn47234; dG'0 1.4 +/- 0.4 kcal/mol (eQuilibrator)
25. L-Galactonate => H2O + 2-keto-3-deoxy-L-galactonate
  L-galactonate dehydratase, rxn21749; EC 4.2.1.146; dG'0 -8.6 +/- 0.3 kcal/mol (eQuilibrator)
26. 2-keto-3-deoxy-L-galactonate <=> Pyruvate + L-Glycerose
  2-keto-3-deoxy-L-galactonate aldolase, rxn21750; EC 4.1.2.54; dG'0 4.4 +/- 0.0 kcal/mol (openTECR)
27. NADPH + H+ + L-Glycerose <=> NADP + Glycerol
  L-glyceraldehyde reductase, rxn09954; dG'0 -8.2 +/- 0.0 kcal/mol (openTECR)
28. 5-keto-4-deoxyuronate => 5-Dehydro-4-deoxy-D-glucuronate
  RXN-12877.c, rxn23226; dG'0 -8.0 +/- 0.7 kcal/mol (eQuilibrator)
29. Glycerate + NAD-P-OR-NOP <=> H+ + Tartronate semialdehyde + NADH-P-OR-NOP
  tartronate semialdehyde reductase, rxn27397; EC 1.1.1.60
30. H2O + Beta-D-Glucuronides <=> Glucuronate + Alcohols
  unnamed reaction, rxn41462; EC 3.2.1.31
31. H2O => Glucarate
  unnamed reaction, rxn43403; EC 4.2.1.40
32. NAD + beta-D-Glucuronic acid <=> NADH + H+ + 1,5-glucarolactone
  D-glucuronate dehydrogenase, rxn43934; EC 1.1.1.203; dG'0 -2.2 +/- 0.5 kcal/mol (eQuilibrator)
33. 1,5-glucarolactone <=> 1,4-glucarolactone
  unnamed reaction, rxn43756; dG'0 1.6 +/- 0.2 kcal/mol (eQuilibrator)
34. 1,4-glucarolactone => H+ + 5-Dehydro-4-deoxy-D-glucarate
  unnamed reaction, rxn42742; EC 5.5.1.27; dG'0 -14.9 +/- 0.5 kcal/mol (eQuilibrator)
35. NAD + galacturonate <=> NADH + H+ + 1,5-galactarolactone
  unnamed reaction, rxn47419; dG'0 -2.2 +/- 0.5 kcal/mol (eQuilibrator)
36. 1,5-galactarolactone <=> 1,4-galactarolactone
  unnamed reaction, rxn41414; EC 5.4.1.4; dG'0 1.6 +/- 0.2 kcal/mol (eQuilibrator)
37. 1,4-galactarolactone => H+ + 5-Dehydro-4-deoxy-D-glucarate
  galactarolactone cycloisomerase, rxn46941; dG'0 -14.9 +/- 0.5 kcal/mol (eQuilibrator)
38. H2O + NAD + GLUCURONATE => NADH + 2 H+ + Glucarate
  D-glucuronate dehydrogenase, rxn21788; EC 1.1.1.-; dG'0 -8.9 +/- 0.4 kcal/mol (eQuilibrator)

Classes: Sugar Derivative Degradation; Secondary Metabolite Degradation; Degradation/Utilization/Assimilation

Contains: β-D-glucuronide and D-glucuronate degradation; 4-deoxy-L-threo-hex-4-enopyranuronate degradation; D-fructuronate degradation; D-galactarate degradation I; D-galactarate degradation II; D-galacturonate degradation I; D-galacturonate degradation II; D-galacturonate degradation III; D-glucarate degradation I; D-glucarate degradation II; D-glucuronate degradation II; superpathway of β-D-glucuronosides degradation; superpathway of D-glucarate and D-galactarate degradation; superpathway of hexuronide and hexuronate degradation